# TRAP complex
Type: complex
Organism: Homo sapiens
Identifier: SIGNOR-C577
Members: SSR4, SSR3, SSR1, SSR2

Targets:
1. TRAP complex (complex) stabilizes SEC61 complex (complex) by binding. PMID 28218252